Ligand: Cmtm8
Organism: Mus musculus
Protein name: CKLF-like MARVEL transmembrane domain-containing protein 8

Receptors in cell-cell communication lists:
- Egfr (Epidermal growth factor receptor): listed by NicheNet v1, Yuzwa 2016; predicted